Pathway figure: EGFR-HIF1A signaling pathway in Th9 cells
Paper: EGFR-HIF1α signaling positively regulates the differentiation of IL-9 producing T helper cells. Suyasha Roy, et al. Nat Commun. 2021;12:3182. PMC8169867, F8
Text mining of the figure suggests these Homo sapiens genes: IL4R, NOS2, TSLP, EGFR, HIF1A

Caption: TGF-β1 and IL-4 initiates the “differentiation” of naïve CD4+ T cells into Th9 cells, which expresses EGFR and produces EGFR ligand, Areg. Areg “amplifies” Th9 cell differentiation via activating EGFR in a feed-forward loop. Upon activation, EGFR triggers downstream “signaling” through HIF1α which transactivates Il9 and Nos2 promoters resulting in enhanced IL-9 induction. Succinate, a TCA cycle metabolite, and nitric oxide (NO) further stabilizes HIF1α potentiating Th9 cell differentiation and anti-tumor effector functions.
